Category: centrosome enriched
Organism: Homo sapiens
Source: HumanCellMap, localization

Members (50):
1. AGO2, ALMS1, BAHCC1, BRCA2, CARD10, CCDC15, CEP164, CEP192, CEP295, CEP85, CNTROB, CYLD, EIF4ENIF1, ETAA1, EXPH5, FAM83H, FBF1, GIGYF1, GLI3, GSK3B, IQCC, KIAA1671, KPNB1, LATS1, MIB2, NCKAP5L, NCOR2, OBI1, PALB2, PAN3, PLEC, PLEKHG1, PROSER1, PROSER3, RANBP2, RUSC2, SAMD4B, SHKBP1, SIPA1L1, SIPA1L2, SMG7, SPATA2, STIL, TNRC6A, TNRC6B, TNRC6C, TP53, UNK, WDCP, ZCCHC2